Organism: Homo sapiens

Steps:

Step 1. CpnT hydrolyses NAD+
H2O + NAD -> NAM + ADP-D-ribose + H+
Compartment: cytosol
Catalyst: CpnT, NAD+ nucleosidase activity, cyclic ADP-ribose generating (EC 3.2.2.6)
The C-terminal domain of CpnT, tuberculosis necrotizing toxin (TNT) has NAD+ hydrolase activity. Its secretion depletes NAD+ in the cytosol of the phagocyte which leads to necrosis (Sun et al. 2015).
Where:
  NAM = nicotinamide
Evidence (PubMed): 26237511

Members (0): 
Mycobacterium tuberculosis H37Rv genes: cpnT

Pathway: Phagocyte cell death caused by cytosolic Mtb
Reactome R-HSA-9637698; GO: symbiont-mediated killing of host cell (GO:0001907)

Part of: Escape of Mtb from the phagocyte

Mycobacterium tuberculosis (Mtb), when located in the cytosol of phagocytes, induce cell death similar to necrosis as a means to exit the host cell, ultimately spreading the infection (Moraco & Kornfeld 2014).
Evidence (PubMed): 25453227